Reaction: NADP+ + 3beta-Hydroxyhexobarbital <-> H+ + NADPH + 3-Oxohexobarbital (SABIO-RK)

Rattus norvegicus: 3alpha-hydroxysteroid dehydrogenase (A-specific) (EC 1.1.1.213), Akr1c9 (P23457). Source: Molecular cloning of a novel type of rat cytoplasmic 17beta-hydroxysteroid dehydrogenase distinct from the type 5 isozyme (PMID 16788056).
  3beta-Hydroxyhexobarbital + NADP+ => NADPH + H+ + 3-Oxohexobarbital; tissue liver; rate law Michaelis-Menten; recombinant; pH 7.4, 25 °C; Km(3beta-Hydroxyhexobarbital) 0.0025 M, concentration(NADP+) 0.001 M, kcat 0.07833 s^-1